Lipopolysaccharide biosynthesis in Haemophilus influenzae (strain ATCC 51907 / DSM 11121 / KW20 / Rd)

Class: Lipopolysaccharide biosynthesis

Member: Choline-phosphate cytidylyltransferase, gene licC (HI_1539), UniProt P14183, EC 2.7.7.15
  phosphocholine + CTP + H(+) => CDP-choline + diphosphate [RHEA:18997]
  Cofactors: Mg(2+)
  Function: Cytidylyltransferase involved in the biosynthesis of lipopolysaccharides (LPS), a necessary component and antigenic determinant of the outer membrane that has been shown to be an important factor in the host-parasite interaction in a number of Gram-negative species (PubMed:2479481). Catalyzes the activation of phosphocholine (P-Cho) to CDP-choline (CDP-Cho) (By similarity). LicC is critical for the expression of the 6A2-specific epitope (PubMed:2479481).
  Evidence for the pathway: curator inference (PMID:2479481)
